Kinetic measurements of one enzymatic reaction
Acanthamoeba polyphaga mimivirus: nucleoside-diphosphate kinase (EC 2.7.4.6), NDK (Q5UQL3). Source: The nucleoside diphosphate kinase from mimivirus: a peculiar affinity for deoxypyrimidine nucleotides (PMID 16957983).
  - reverse direction; cofactor Mg2+; rate law Michaelis-Menten; recombinant; pH 7.5; concentration(Mg2+) 0.005 M, Km(ADP) 5e-06 M, concentration(unknown compound) 0.00065 mg/ml, Vmax 8.333e-07 M s^-1, concentration(ADP) 0 to 1.5e-05 M, concentration(GTP) 0.001 M
  - reverse direction; cofactor Mg2+; rate law Michaelis-Menten; recombinant; pH 7.5; concentration(ADP) 1.5e-05 M, concentration(unknown compound) 0.00065 mg/ml, concentration(Mg2+) 0.005 M, Km(GTP) 0.00083 M, Vmax 7.5e-06 M s^-1, concentration(GTP) 0 to 0.001 M
Homo sapiens: nucleoside-diphosphate kinase (EC 2.7.4.6). Source: Isolation and kinetic studies of nucleoside diphosphokinase from human platelets and effects of cAMP phosphodiesterase inhibitors (PMID 3024650).
  - reverse direction; tissue platelet; rate law Ping Pong Bi Bi; pH 7.5, 25 °C; concentration(GTP) 0.000133 to 0.0005 M, Km(ADP) 2.4e-05 M, concentration(ADP) 1e-05 to 0.0005 M, Km(GTP) 0.00012 M
Rattus norvegicus: nucleoside-diphosphate kinase (EC 2.7.4.6), Nme2 (P19804). Source: Membrane-associated nucleoside diphosphate kinase from rat liver. Purification, characterization, and comparison with cytosolic enzyme (PMID 2832402).
  - forward direction; tissue liver; pH 7.4, 37 °C; concentration(GDP) 0.0001 M, Vmax 0.01467 mol s^-1 g^-1, Km(ATP) 0.00166 M
  - forward direction; tissue liver; pH 7.4, 37 °C; concentration(ATP) 0.001 M, Km(GDP) 3.5e-05 M
Rattus norvegicus: nucleoside-diphosphate kinase (EC 2.7.4.6), Nme2 (P19804). Source: Recombinant rat nucleoside diphosphate kinase isoforms (alpha and beta): purification, properties and application to immunological detection of native isoforms in rat tissues (PMID 8142475).
  - forward direction; recombinant; pH 7.4, 37 °C; Vmax 0.07 mol s^-1 g^-1, Km(ATP) 0.0018 M, concentration(GDP) 0.0001 M
  - forward direction; recombinant; pH 7.4, 37 °C; Km(GDP) 4.9e-05 M, concentration(ATP) 0.001 M, concentration(GDP) 0 to 0.0001 M, Vmax 0.0235 mol s^-1 g^-1
Rattus norvegicus: nucleoside-diphosphate kinase (EC 2.7.4.6), Nme1 (Q05982). Source: Membrane-associated nucleoside diphosphate kinase from rat liver. Purification, characterization, and comparison with cytosolic enzyme (PMID 2832402).
  - forward direction; tissue liver; pH 7.4, 37 °C; concentration(GDP) 0.0001 M, Km(ATP) 0.00133 M, Vmax 0.01433 mol s^-1 g^-1
  - forward direction; tissue liver; pH 7.4, 37 °C; Km(GDP) 3.1e-05 M, concentration(ATP) 0.001 M
Rattus norvegicus: nucleoside-diphosphate kinase (EC 2.7.4.6), Nme1 (Q05982). Source: Recombinant rat nucleoside diphosphate kinase isoforms (alpha and beta): purification, properties and application to immunological detection of native isoforms in rat tissues (PMID 8142475).
  - forward direction; recombinant; pH 7.4, 37 °C; Vmax 0.06167 mol s^-1 g^-1, concentration(GDP) 0.0001 M, Km(ATP) 0.0046 M
  - forward direction; recombinant; pH 7.4, 37 °C; Vmax 0.01733 mol s^-1 g^-1, concentration(GDP) 0 to 0.0001 M, concentration(ATP) 0.001 M, Km(GDP) 4.1e-05 M
Saccharomyces cerevisiae: nucleoside-diphosphate kinase (EC 2.7.4.6), YNK1 (P36010). Source: The nucleoside diphosphate kinase from mimivirus: a peculiar affinity for deoxypyrimidine nucleotides (PMID 16957983).
  - reverse direction; cofactor Mg2+; rate law Michaelis-Menten; pH 7.5; concentration(unknown compound) 0.00065 mg/ml, concentration(Mg2+) 0.005 M, Km(ADP) 2.5e-05 M, concentration(GTP) 0.001 M, Vmax 2.167e-06 M s^-1
  - reverse direction; cofactor Mg2+; rate law Michaelis-Menten; pH 7.5; Km(GTP) 0.00015 M, concentration(unknown compound) 0.00065 mg/ml, concentration(Mg2+) 0.005 M, concentration(GTP) 0 to 0.001 M, concentration(ADP) 1.5e-05 M, Vmax 5.833e-06 M s^-1

Reaction: ATP + GDP <-> ADP + GTP (SABIO-RK)
Pathways: Metabolic pathways; Purine metabolism
KEGG Reaction: R00330
MetaNetX Reaction: MNXR96119
Rhea Reaction: 27686
MetaCyc Reaction: GDPKIN-RXN